Text mining of the figure suggests these Homo sapiens genes: CASP1, CASP14, GSK3A, CASP12, CASP10, GSK3B, CASP4, CASP2, CASP3, CASP8, CASP6, NTRK2, CASP9, CASP7, CASP5, CTNNB1, BDNF, AKT3, AKT2, AKT1

Caption: Potential antidepressant molecular targets based on the predominant PI3K/AKT/GSK3 pathways. Note that some critical events have been omitted for clarity. SSRI: selective serotonin reuptake inhibitors; MAOi: monoamine oxidase inhibitors; BDNF: brain-derived neurotrophic factor; 5-HT: 5-hydroxytryptamine, serotonin.
Paper: Roles of PI3K/AKT/GSK3/mTOR Pathway in Cell Signaling of Mental Illnesses. Yasuko Kitagishi, et al. Depress Res Treat. 2012;2012:752563. PMC3535741, F3
Pathway figure: Antidepressant molecular targets based on the predominant PI3K/AKT/GSK3 pathways
